Organism: Homo sapiens

Ligands in cell-cell communication lists:
TXLNA (Alpha-taxilin): listed by Cellinker (via LIANA), ICELLNET (via LIANA), ICELLNET v2, LIANA consensus; Cytokine; PMID 12558796
SYT1 (Synaptotagmin-1): listed by NicheNet v2

Receptor: STX3
Protein name: Syntaxin-3